RHEA:87755: iodoacetacte + H2O = glycolate + iodide + H(+)

Left side:
- iodoacetacte: CHEBI:747879; formula C2H2IO2, charge -1
- H2O [water]: CHEBI:15377; formula H2O, charge 0; SMILES O
Right side:
- glycolate: CHEBI:29805; formula C2H3O3, charge -1; SMILES O=C([O-])CO
- iodide: CHEBI:16382; formula I, charge -1; SMILES [I-]
- H(+) [hydron]: CHEBI:15378; formula H, charge 1; SMILES [H+]
Status: approved, chemically balanced.
Comment: Haruhiko Kawasaki, Noriko Tone, Kenzo Tonomura, Purification and Properties of Haloacetate Halidohydrolase Specified by Plasmid from Moraxella sp. Strain B, Agricultural and Biological Chemistry, Volume 45, Issue 1, 1 January 1981, Pages 35–42, https://doi.org/10.1080/00021369.1981.10864494
Specific form of: a haloacetate + H2O = a halide anion + glycolate + H(+) (RHEA:11044)

Enzymes curated in Swiss-Prot (1 proteins, 1 organisms):
- Moraxella sp. (strain B): dehH2, Haloacetate dehalogenase H-2 (Q01399; physiological direction left-to-right; experimental)

Literature: PMID:7579995
